Organism: Bacillus subtilis 168
Source: SubtiWiki functional category

Genes and their functions:
- glgA (BSU_30950): glycogen biosynthesis
   product: glycogen synthase (ADPGlc)
   EC: 2.4.1.21
   reaction: [(1→4)-α-D-glucosyl](n) + ADP-α-D-glucose => [(1→4)-α-D-glucosyl](n+1) + ADP + H+ (according to UniProt)
- glgB (BSU_30980): glycogen biosynthesis
   product: 1,4-alpha-glucan branching enzyme
   EC: 2.4.1.18
   reaction: Transfers a segment of a (1->4)-alpha-D-glucan chain to a primary hydroxy group in a similar glucan chain (according to UniProt)
- glgC (BSU_30970): glycogen biosynthesis
   product: glucose-1-phosphate adenylyltransferase
   EC: 2.7.7.27
   reaction: α-D-glucose 1-phosphate + ATP + H+ => ADP-α-D-glucose + diphosphate (according to UniProt)
- glgD (BSU_30960): glycogen biosynthesis
   product: glucose-1-phosphate adenylyltransferase
- glgP (BSU_30940): glycogen biosynthesis
   product: glycogen phosphorylase
   EC: 2.4.1.1
   reaction: [(1→4)-α-D-glucosyl](n) + phosphate => [(1→4)-α-D-glucosyl](n-1) + α-D-glucose 1-phosphate (according to UniProt)
   cofactors: PLP (according to UniProt)
   modification: phosphorylation on (Thr-291 OR Ser-294) [PMID 17218307]

Category: Biosynthesis of glycogen

Parent categories: Metabolism > Additional metabolic pathways > Miscellaneous metabolic pathways
